Reaction class: O1a-O2a:*-C1y:C1c-C1c
KEGG reaction class RC00397 (atom-type changes at the reaction centre, the different atoms and the matched atoms)

[Substrate-product pairs]
  sn-Glycerol 3-phosphate / 2-(alpha-D-Galactosyl)-sn-glycerol 3-phosphate
  sn-Glycerol 3-phosphate / 2-(alpha-D-Glucosyl)-sn-glycerol 3-phosphate
  Glycerol / 2-O-(alpha-D-Glucopyranosyl)glycerol
  3-Phospho-D-glycerate / 2-(alpha-D-Mannosyl)-3-phosphoglycerate
  3-Phospho-D-glycerate / 2-O-(alpha-D-Glucopyranosyl)-3-phospho-D-glycerate
  (R)-Lactate / N-Acetylmuramic acid 6-phosphate
  D-Gluconic acid / Cellobionate
  D-Glycerate / 2-O-(alpha-D-Mannosyl)-D-glycerate
  D-Glycerate / 2-O-(6-Phospho-alpha-mannosyl)-D-glycerate
  D-Glycerate / 2-O-(alpha-D-Glucopyranosyl)-D-glycerate
  Mandelonitrile / Prunasin
  Mandelonitrile / Vicianin
  4-Hydroxymandelonitrile / Taxiphyllin
  Poly(ribitol phosphate) / beta-D-Glucosylpoly(ribitol phosphate)
  Poly(ribitol phosphate) / N-Acetyl-D-glucosaminyl-poly(ribitol phosphate)
  Procollagen 5-hydroxy-L-lysine / 5-(D-Galactosyloxy)-L-lysine-procollagen
  (Glycerophosphate)n / alpha-D-Glucosylpoly(glycerol phosphate)
  13-Hydroxydocosanoic acid / 13-beta-D-Glucosyloxydocosanoate
  (S)-4-Hydroxymandelonitrile / Dhurrin
  Glucosyl-limonin / Limonoate A-ring-lactone
  Deoxymyxol / (2'S)-Deoxymyxol 2'-(2,4-di-O-methyl-alpha-L-fucoside)
  4-(Methylnitrosamino)-1-(3-pyridyl)-1-butanol / 4-(Methylnitrosamino)-1-(3-pyridyl)-1-butanol glucuronide
  [Protein]-L-threonine / [Protein]-3-O-(N-acetyl-D-glucosaminyl)-L-threonine
  [Protein]-L-threonine / 3-O-(alpha-D-Mannosyl)-L-threonyl-[protein]

[Reactions]
  UDP-alpha-D-galactose + sn-Glycerol 3-phosphate <=> UDP + 2-(alpha-D-Galactosyl)-sn-glycerol 3-phosphate (R00853)
  Prunasin + H2O <=> Mandelonitrile + D-Glucose (R02558)
  UDP-glucose + 4-Hydroxymandelonitrile <=> UDP + Taxiphyllin (R02709)
  UDP-glucose + Poly(ribitol phosphate) <=> UDP + beta-D-Glucosylpoly(ribitol phosphate) (R02716)
  UDP-N-acetyl-alpha-D-glucosamine + Poly(ribitol phosphate) <=> UDP + N-Acetyl-D-glucosaminyl-poly(ribitol phosphate) (R02717)
  UDP-alpha-D-galactose + Procollagen 5-hydroxy-L-lysine <=> UDP + 5-(D-Galactosyloxy)-L-lysine-procollagen (R03380)
  Vicianose + Mandelonitrile <=> Vicianin + H2O (R03642)
  R04041 (R04041)
  UDP-glucose + 13-Hydroxydocosanoic acid <=> UDP + 13-beta-D-Glucosyloxydocosanoate (R04127)
  UDP-glucose + (S)-4-Hydroxymandelonitrile <=> UDP + Dhurrin (R04296)
  ADP-glucose + sn-Glycerol 3-phosphate <=> 2-(alpha-D-Glucosyl)-sn-glycerol 3-phosphate + ADP (R05328)
  GDP-mannose + 3-Phospho-D-glycerate <=> GDP + 2-(alpha-D-Mannosyl)-3-phosphoglycerate (R05768)
  Deoxymyxol <=> (2'S)-Deoxymyxol 2'-(2,4-di-O-methyl-alpha-L-fucoside) (R07553)
  (R)-Lactate + N-Acetyl-D-glucosamine 6-phosphate <=> N-Acetylmuramic acid 6-phosphate + H2O (R08555)
  Limonoate A-ring-lactone + UDP-glucose <=> Glucosyl-limonin + UDP (R08859)
  4-(Methylnitrosamino)-1-(3-pyridyl)-1-butanol + UDP-glucuronate <=> 4-(Methylnitrosamino)-1-(3-pyridyl)-1-butanol glucuronide + UDP (R09426)
  NDP-glucose + 3-Phospho-D-glycerate <=> NDP + 2-O-(alpha-D-Glucopyranosyl)-3-phospho-D-glycerate (R09663)
  ADP-glucose + D-Glycerate <=> 2-O-(alpha-D-Glucopyranosyl)-D-glycerate + ADP (R09665)
  GDP-mannose + D-Glycerate <=> GDP + 2-O-(alpha-D-Mannosyl)-D-glycerate (R09666)
  [Protein]-3-O-(N-acetyl-D-glucosaminyl)-L-threonine + H2O <=> [Protein]-L-threonine + N-Acetyl-D-glucosamine (R09673)
  UDP-N-acetyl-alpha-D-glucosamine + [Protein]-L-threonine <=> UDP + [Protein]-3-O-(N-acetyl-D-glucosaminyl)-L-threonine (R09677)
  Dhurrin + H2O <=> (S)-4-Hydroxymandelonitrile + beta-D-Glucose (R10035)
  Mandelonitrile + UDP-glucose <=> Prunasin + UDP (R10638)
  Cellobionate + Orthophosphate <=> D-Glucose 1-phosphate + D-Gluconic acid (R10832)
  2-O-(alpha-D-Glucopyranosyl)glycerol + Orthophosphate <=> beta-D-Glucose 1-phosphate + Glycerol (R11127)
  Dolichyl phosphate D-mannose + [Protein]-L-threonine <=> Dolichyl phosphate + 3-O-(alpha-D-Mannosyl)-L-threonyl-[protein] (R11399)
  2-O-(alpha-D-Glucopyranosyl)-D-glycerate + Orthophosphate <=> D-Glucose 1-phosphate + D-Glycerate (R11959)
  2-O-(alpha-D-Mannosyl)-D-glycerate + H2O <=> D-Mannose + D-Glycerate (R12095)
  2-O-(alpha-D-Glucopyranosyl)-D-glycerate + H2O <=> D-Glucose + D-Glycerate (R12250)

[Pathways]
  Lysine degradation (rn00310)
  Cyanoamino acid metabolism (rn00460)
  Metabolic pathways (rn01100)
  Biosynthesis of secondary metabolites (rn01110)

[Orthologs]
  glucuronosyltransferase [EC:2.4.1.17] (K00699)
  dolichyl-phosphate-mannose-protein mannosyltransferase [EC:2.4.1.109] (K00728)
  beta-glucosidase [EC:3.2.1.21] (K01188)
  beta-glucosidase [EC:3.2.1.21] (K05349)
  beta-glucosidase [EC:3.2.1.21] (K05350)
  mannosyl-3-phosphoglycerate synthase [EC:2.4.1.217] (K05947)
  N-acetylmuramic acid 6-phosphate etherase [EC:4.2.1.126] (K07106)
  collagen beta-1,O-galactosyltransferase [EC:2.4.1.50] (K11703)
  cyanohydrin beta-glucosyltransferase [EC:2.4.1.85] (K13030)
  prunasin beta-glucosidase [EC:3.2.1.118] (K13032)
  lysyl hydroxylase/galactosyltransferase/glucosyltransferase [EC:1.14.11.4 2.4.1.50 2.4.1.66] (K13646)
  2-O-(6-phospho-alpha-D-mannosyl)-D-glycerate hydrolase [EC:3.2.1.-] (K15524)
  protein O-GlcNAcase / histone acetyltransferase [EC:3.2.1.169 2.3.1.48] (K15719)
  cellobionic acid phosphorylase [EC:2.4.1.321] (K18786)
  mannosylglycerate synthase [EC:2.4.1.269] (K18818)
  glucosylglycerate phosphorylase [EC:2.4.1.352] (K22597)
  (R)-mandelonitrile beta-glucosyltransferase [EC:2.4.1.354] (K22706)
  poly(ribitol-phosphate) beta-glucosyltransferase [EC:2.4.1.53] (K22709)
  glucosylglycerol phosphorylase (configuration-retaining) [EC:2.4.1.359] (K23079)
  glucosylglycerate hydrolase [EC:3.2.1.208] (K23086)
